Compound: (E)-2-Methylpropanal oxime
KEGG compound C03219
Also called: (E)-Isobutyraldehyde oxime; (E)-Isobutanal oxime

## Properties
* Formula: C4H9NO
* Exact mass: 87.0684
* Mol weight: 87.12

## Reactions
* S-Adenosyl-L-methionine + (E)-2-Methylpropanal oxime <=> S-Adenosyl-L-homocysteine + 2-Methylpropanal O-methyloxime (R04169, EC 2.1.1.91)
* L-Valine + 2 Oxygen + 2 [Reduced NADPH---hemoprotein reductase] <=> (E)-2-Methylpropanal oxime + 2 [Oxidized NADPH---hemoprotein reductase] + CO2 + 3 H2O (R08663, EC 1.14.14.38)
* N,N-Dihydroxy-L-valine <=> (E)-2-Methylpropanal oxime + CO2 + H2O (R10033, EC 1.14.14.38, 1.14.14.39)
* (E)-2-Methylpropanal oxime <=> (Z)-2-Methylpropanal oxime (R10034, EC 1.14.14.41)
* (E)-2-Methylpropanal oxime + [Reduced NADPH---hemoprotein reductase] + Oxygen <=> Acetone cyanohydrin + [Oxidized NADPH---hemoprotein reductase] + 2 H2O (R11598, EC 1.14.14.41)

## Pathways
* Cyanoamino acid metabolism (map00460)
* Metabolic pathways (map01100)
* Biosynthesis of secondary metabolites (map01110)
* 2-Oxocarboxylic acid metabolism (map01210)

## Cross-references
* PubChem: 6092
* NIKKAJI: J53.649K
